Type: protein
Organism: Homo sapiens

Curated causal relations that act on it:
- ARFGEF1 (Brefeldin A-inhibited guanine nucleotide-exchange protein 1) up-regulates the activity of [this protein] as a guanine nucleotide exchange factor.
  Evidence (PMID 14973189; Homo sapiens, Hep-G2 cell): Brefeldin A-inhibited guanine nucleotide-exchange protein 1 (BIG1) is an approximately 200-kDa brefeldin A-inhibited guanine nucleotide-exchange protein that preferentially activates ADP-ribosylation factor 1 (ARF1) and [this protein].

Regulated entity: ARF3
Identifier: P61204
Protein name: ADP-ribosylation factor 3